Taurolithocholic Acid
Homo sapiens, Comparative Toxicogenomics Database, MeSH D013658

Taurolithocholic Acid results in increased expression of mRNA:
- FOS, JUN (PMID 18164257)

Taurolithocholic Acid results in decreased activity of protein:
- ABCB11 (PMID 24014644)

Taurolithocholic Acid binds to protein:
- CHRM3 (PMID 12464352)

Interactions in context:
- Taurolithocholic Acid inhibits the reaction [ABCB11 protein results in increased transport of Taurocholic Acid] (PMID 24014644)
- Taurolithocholic Acid binds to and affects the activity of CHRM3 protein (PMID 12379313)
- [Taurolithocholic Acid binds to and affects the activity of CHRM3 protein] which results in increased abundance of Inositol Phosphates (PMID 12379313)
- CYP3A4 protein results in increased hydroxylation of Taurolithocholic Acid (PMID 36473578)
- ursodoxicoltaurine inhibits the reaction [Taurolithocholic Acid results in increased expression of FOS mRNA] (PMID 18164257)
- ursodoxicoltaurine inhibits the reaction [Taurolithocholic Acid results in increased expression of JUN mRNA] (PMID 18164257)
- Betulinic Acid inhibits the reaction [SLC10A1 protein results in increased uptake of Taurolithocholic Acid] (PMID 34079822)
- betulin inhibits the reaction [SLC10A1 protein results in increased uptake of Taurolithocholic Acid] (PMID 34079822)
- Cyclosporine inhibits the reaction [SLC10A1 protein results in increased uptake of Taurolithocholic Acid] (PMID 34079822)
- Dehydroepiandrosterone Sulfate inhibits the reaction [SLC10A1 protein results in increased uptake of Taurolithocholic Acid] (PMID 34079822)
- Erythrosine inhibits the reaction [SLC10A1 protein results in increased uptake of Taurolithocholic Acid] (PMID 34079822)
- Irbesartan inhibits the reaction [SLC10A1 protein results in increased uptake of Taurolithocholic Acid] (PMID 34079822)
- Losartan inhibits the reaction [SLC10A1 protein results in increased uptake of Taurolithocholic Acid] (PMID 34079822)
- lupenone inhibits the reaction [SLC10A1 protein results in increased uptake of Taurolithocholic Acid] (PMID 34079822)
- SLC10A1 protein results in increased uptake of Taurolithocholic Acid (PMID 34079822)
- Sodium deficiency inhibits the reaction [SLC10A1 protein results in increased uptake of Taurolithocholic Acid] (PMID 34079822)
- Sulfobromophthalein inhibits the reaction [SLC10A1 protein results in increased uptake of Taurolithocholic Acid] (PMID 34079822)
- Taurocholic Acid inhibits the reaction [SLC10A1 protein results in increased uptake of Taurolithocholic Acid] (PMID 34079822)
- Taurolithocholic Acid inhibits the reaction [SLC10A1 protein results in increased uptake of Dehydroepiandrosterone Sulfate] (PMID 34079822)
- Taurolithocholic Acid inhibits the reaction [SLC10A1 protein results in increased uptake of Taurocholic Acid] (PMID 34079822)
- Taurolithocholic Acid inhibits the reaction [SLC10A1 protein results in increased uptake of Taurolithocholic Acid] (PMID 34079822)
- Troglitazone inhibits the reaction [SLC10A1 protein results in increased uptake of Taurolithocholic Acid] (PMID 34079822)
- betulin affects the reaction [SLC10A2 protein results in increased uptake of Taurolithocholic Acid] (PMID 34079822)
- Betulinic Acid affects the reaction [SLC10A2 protein results in increased uptake of Taurolithocholic Acid] (PMID 34079822)
- Erythrosine inhibits the reaction [SLC10A2 protein results in increased uptake of Taurolithocholic Acid] (PMID 34079822)
- SLC10A2 protein results in increased uptake of Taurolithocholic Acid (PMID 34079822)
- Sodium deficiency inhibits the reaction [SLC10A2 protein results in increased uptake of Taurolithocholic Acid] (PMID 34079822)
- Sulfobromophthalein inhibits the reaction [SLC10A2 protein results in increased uptake of Taurolithocholic Acid] (PMID 34079822)
- Taurocholic Acid inhibits the reaction [SLC10A2 protein results in increased uptake of Taurolithocholic Acid] (PMID 34079822)
- Taurolithocholic Acid inhibits the reaction [SLC10A2 protein results in increased uptake of Taurocholic Acid] (PMID 34079822)
- Taurolithocholic Acid inhibits the reaction [SLC10A2 protein results in increased uptake of Taurolithocholic Acid] (PMID 34079822)
- Troglitazone inhibits the reaction [SLC10A2 protein results in increased uptake of Taurolithocholic Acid] (PMID 34079822)
- Betulinic Acid affects the reaction [SLC10A6 protein results in increased uptake of Taurolithocholic Acid] (PMID 34079822)
- betulin inhibits the reaction [SLC10A6 protein results in increased uptake of Taurolithocholic Acid] (PMID 34079822)
- Cyclosporine inhibits the reaction [SLC10A6 protein results in increased uptake of Taurolithocholic Acid] (PMID 34079822)
- Dehydroepiandrosterone Sulfate inhibits the reaction [SLC10A6 protein results in increased uptake of Taurolithocholic Acid] (PMID 34079822)
- Erythrosine inhibits the reaction [SLC10A6 protein results in increased uptake of Taurolithocholic Acid] (PMID 34079822)
- Irbesartan inhibits the reaction [SLC10A6 protein results in increased uptake of Taurolithocholic Acid] (PMID 34079822)
- Losartan inhibits the reaction [SLC10A6 protein results in increased uptake of Taurolithocholic Acid] (PMID 34079822)
- lupenone affects the reaction [SLC10A6 protein results in increased uptake of Taurolithocholic Acid] (PMID 34079822)
- SLC10A6 protein results in increased uptake of Taurolithocholic Acid (PMID 34079822)
- Sodium deficiency inhibits the reaction [SLC10A6 protein results in increased uptake of Taurolithocholic Acid] (PMID 34079822)
- Sulfobromophthalein inhibits the reaction [SLC10A6 protein results in increased uptake of Taurolithocholic Acid] (PMID 34079822)
- Taurocholic Acid affects the reaction [SLC10A6 protein results in increased uptake of Taurolithocholic Acid] (PMID 34079822)
- Taurolithocholic Acid inhibits the reaction [SLC10A6 protein results in increased uptake of Dehydroepiandrosterone Sulfate] (PMID 34079822)
- Taurolithocholic Acid inhibits the reaction [SLC10A6 protein results in increased uptake of Taurolithocholic Acid] (PMID 34079822)
- Troglitazone inhibits the reaction [SLC10A6 protein results in increased uptake of Taurolithocholic Acid] (PMID 34079822)
- SLCO1B1 SNP results in increased abundance of Taurolithocholic Acid (PMID 22022402)
- [SLCO1B1 SNP results in increased abundance of Taurolithocholic Acid] which results in increased susceptibility to Simvastatin (PMID 22022402)
- SULT2A1 protein results in increased sulfation of Taurolithocholic Acid (PMID 36473578)

Effects on cell and tissue processes:
- Taurolithocholic Acid results in increased apoptotic process, in Hep G2 Cells (PMID 18164257)
- ursodoxicoltaurine inhibits the reaction [Taurolithocholic Acid results in increased apoptotic process], in Hep G2 Cells (PMID 18164257)
- [deoxynivalenol affects bile acid and bile salt transport] which results in decreased transport of Taurolithocholic Acid, in Caco-2 Cells (PMID 35224661)
- [aristolochic acid I affects cellular metabolic process] which results in increased abundance of Taurolithocholic Acid, in Kidney, Cell Line (PMID 33212167)
- [[Bile Acids and Salts co-treated with Isoniazid] results in increased import across plasma membrane] which results in increased uptake of Taurolithocholic Acid, in Hepatocytes, Cell Line, Tumor (PMID 32673658)
